Pilot solid-phase synthetic pathway using BAL-based aldimine resins to yield proline amide and homologues
PMC6273503
